A pathway in Bos taurus.

Interactions:
- NGFRAP1 (BEX3) -- TRAF1
- SQSTM1 -- NFKB1
- NFKB1 leads to TNFRSF10D
- NFKB1 leads to TRAF1
- NFKB1 leads to SOCS3
- NFKB1 -- BCL3
- NFKB1 -- HDAC1
- NFKB1 leads to PTK2
- SOCS3 leads to IL7R
- SOCS3 -- RNF7
- SOCS3 -- PTK2B
- IL7R leads to PTK2B
- PTK2B leads to PTK2
- PTK2B leads to VAV3
- PTK2B -- ERBB3
- PTK2 leads to HDAC1
- PTK2 -- AKT1
- PTK2 -- CASP7
- PTK2 leads to MAPK1
- HDAC1 -- SMAD7
- SMAD7 -- AXIN1
- AXIN1 -- PPP2GB
- PPP2GB leads to RPS6KB1
- PPP2GB leads to MAPK1
- MAPK1 leads to ETS1
- MAPK1 leads to RPS6KB1
- MAPK1 leads to JUND
- MAPK1 -- CSDA (YBX3)
- MAPK1 leads to CARD14
- MAPK1 leads to IER3
- ETS1 leads to TNF
- ETS1 -- JUND
- JUND leads to VIM
- JUND leads to GCLC
- JUND leads to NQO1
- VIM -- PKN1
- VIM -- SERBP1
- AKT1 leads to NFKB1
- AKT1 -- CDKN1B
- AKT1 -- ETS1
- AKT1 leads to RPS6KB1
- CASP7 leads to VIM
- ERBB3 leads to AKT1
- ERBB3 -- PTK2
- ERBB3 leads to VAV3
- ERBB3 leads to ABL1
- ABL1 -- PAK2
- ABL1 -- THBS1
- ABL1 -- APP
- PAK2 leads to MAPK1
- PAK2 leads to VIM
- APP -- APOE
- APP -- TNFRSF21
- RNF7 -- CUL1
- RNF7 -- CASP7
- CUL1 -- AXIN1
- CUL1 leads to CDKN1B
- BCL3 -- HDAC1
- ANXA5 -- HSPD1
- ANXA5 -- HDAC1
- HSPD1 -- CTNNA1
- HSPD1 -- HDAC1
- HELLS -- HDAC1
- CUL5 -- SOCS3
- CUL5 -- RNF7
- HSPB1 -- AKT1
- CDKN1A -- NFKB1
- CDKN1A -- CUL1
- CDKN1A -- AKT1
- RIPK2 -- AKT1
- NET1 leads to SOCS3
- NET1 leads to AKT1
- GGFBPP5 (NRG1) leads to ERBB3
- GGFBPP5 (NRG1) leads to MAPK1
- GRP78 (HSPA5) -- CASP7
- GRP78 (HSPA5) -- ERN1
- F2R leads to TNF
- BIRC5 leads to CASP7

Genes and proteins (53): NET1, ERBB3, TNF, SERBP1, APOE, CUL5, SQSTM1, TNFRSF10D, RIPK2, CUL1, CDKN1A, AKT1, HSPB1, CTNNA1, HSPD1, HELLS, ANXA5, HDAC1, NFKB1, BCL3, TRAF1, BEX3, RNF7, PTK2, ETS1, MAPK1, CDKN1B, RPS6KB1, AXIN1, SMAD7, VIM, PKN1, IER3, YBX3, CARD14, NQO1, GCLC, JUND, F2R, BIRC5, THBS1, TNFRSF21, APP, CASP7, NRG1, ABL1, PAK2, SOCS3, IL7R, PTK2B, VAV3, ERN1, HSPA5

Pathway name: Apoptosis-related network due to altered Notch3 in ovarian cancer
Organism: Bos taurus. WikiPathways WP3126.
This pathway was inferred from Homo sapiens pathway WP2864 with a 96.0% conversion rate.
Classified as: reproductive organ cancer; apoptotic cell death pathway; cancer pathway

Results of pathway analysis of apoptosis-related genes in OVCAR3 cells treated with Notch3 siRNA or control siRNA.

References:
- Hu W et al. (2014) Notch3 pathway alterations in ovarian cancer. Cancer Res. PMID 24743243